Organism: Homo sapiens

Regulation collected from pathway and interaction resources:
E2F4 (Transcription factor E2F4) regulates transcription of [this gene product] [HTRIdb; PMID 17531812]
TRIM28 (Transcription intermediary factor 1-beta) regulates transcription of [this gene product] [PAZAR; PMID 17542650]
Transcription factors without a cited paper, each regulates transcription of [this gene product]: STAT1 [KEGG, PAZAR, DoRothEA confidence A]
Binding partners, no direction known: KRTAP10-8 [HuRI, IntAct; PMID 25416956, 32296183]; KRTAP10-9 [HuRI, IntAct; PMID 25416956, 32296183]; KRTAP5-9 [HuRI, IntAct; PMID 25416956, 32296183]; MDFI [HuRI, IntAct, SPIKE; PMID 25416956, 32296183, 16189514]; TRAF1 [HuRI, IntAct; PMID 25416956, 32296183]

Intercellular roles and location: intracellular

Target: ZNF124
Identifier: Q15973
Protein name: Zinc finger protein 124